Source: MetaCyc pathway diagram

Processes:
1. geranyl diphosphate => diphosphate + terpinolene
   catalysed by: α-terpineol synthase; δ-selinene synthase; terpinolene synthase; 3-carene synthase; R-linalool synthase; γ-humulene synthase; 1,8-cineole synthase
2. geranyl diphosphate => diphosphate + (-)-β-pinene
   catalysed by: 1,8-cineole synthase; (4S)-limonene synthase; terpinolene synthase; β-phellandrene synthase; pinene synthase
3. geranyl diphosphate + H2O => diphosphate + 1,8-cineole
   catalysed by: CnsA; 1,8-cineole synthase
4. geranyl diphosphate => diphosphate + β-myrcene
   catalysed by: myrcene synthase; γ-humulene synthase; geranyl diphosphate synthase / myrcene synthase; δ-selinene synthase; R-linalool synthase; 1,8-cineole synthase; monoterpene synthase 2; 3-carene synthase; pinene synthase; (4S)-limonene synthase
5. geranyl diphosphate => diphosphate + (E)-β-ocimene
   catalysed by: R-linalool synthase; 1,8-cineole synthase; (E,E)-α-farnesene synthase / (E)-β-ocimene synthase; γ-humulene synthase; monoterpene synthese [multifunctional]; δ-selinene synthase; myrcene synthase
6. geranyl diphosphate => (Z)-β-ocimene + diphosphate
   catalysed by: δ-selinene synthase
7. geranyl diphosphate => diphosphate + (4S)-limonene
   catalysed by: δ-selinene synthase; (4S)-limonene synthase; β-phellandrene synthase; camphene synthase; terpinolene synthase; myrcene synthase; 1,8-cineole synthase; 3-carene synthase; pinene synthase; γ-humulene synthase; monoterpene synthase
8. geranyl diphosphate => diphosphate + (+)-camphene
9. geranyl diphosphate => (-)-α-pinene + diphosphate
   catalysed by: (4S)-limonene synthase; pinene synthase; terpinolene synthase; 3-carene synthase; β-phellandrene synthase; camphene synthase; 1,8-cineole synthase; monoterpene synthase
10. geranyl diphosphate => diphosphate + sabinene
   catalysed by: monoterpene synthase 2; 1,8-cineole synthase; (4S)-limonene synthase; 3-carene synthase

Pathway name: monoterpene biosynthesis

Identifier: PWY-3041
